References for The Pore-forming Fengycin (Fengycin) Family (TC 1.D.115)

Vanittanakom, N., W. Loeffler, U. Koch, and G. Jung. (1986). Fengycin--a novel antifungal lipopeptide antibiotic produced by Bacillus subtilis F-29-3. J Antibiot (Tokyo) 39: 888-901.
Zakharova, A.A., S.S. Efimova, V.V. Malev, and O.S. Ostroumova. (2019). Fengycin induces ion channels in lipid bilayers mimicking target fungal cell membranes. Sci Rep 9: 16034.